Organism: Severe acute respiratory syndrome coronavirus 2

Components:
1. the complex SARS-CoV-2 cleaved Spike protein complex (CPX-5682)
2. CLEC4M (C-type lectin domain family 4 member M, UniProt Q9H2X3)

All protein subunits: CLEC4M, S
Disease: Severe acute respiratory syndrome (SARS) [EFO:0000694]: A viral respiratory infection caused by the SARS coronavirus. It is transmitted through close person-to-person contact. It is manifested with high fever, headache, dry cough and myalgias. It may progress to pneumonia and cause death.
Evidence: physical interaction evidence used in manual assertion (ECO:0000353); intact:EBI-25776814
References: PMID 15479853, PMID 32766577

Complex: SARS-CoV-2 Spike - human CLEC4M lectin complex
Complex Portal accession: CPX-6761

Binding of SARS-CoV-2 coronavirus Spike protein to human lectin CLEC4M expressed on innate immune cells and subsequent internalisation may lead to virus clearance or, on the contrary, result in spread of the virus to susceptible cells, or even other hosts.

Properties: Complex formation is glycan dependent, via high-mannose and complex N-glycans.

Gene Ontology: receptor-mediated virion attachment to host cell (GO:0046813); viral entry into host cell (GO:0046718); receptor-mediated endocytosis of virus by host cell (GO:0019065)